An enzyme

Reaction:
* isomaltose + H2O = beta-D-glucose + D-glucose

Reactions in KEGG:
* Isomaltose + H2O <=> beta-D-Glucose + D-Glucose (R11791)

Substrates:
* isomaltose; H2O

Products:
* beta-D-glucose; D-glucose

The enzyme described above: isomaltose glucohydrolase
EC 3.2.1.205
Class: Hydrolases > Glycosylases > Glycosidases, i.e. enzymes that hydrolyse O- and S-glycosyl compounds
Systematic name: isomaltose 6-alpha-glucohydrolase (configuration-inverting)

Comment:
* The enzyme catalyses the hydrolysis of alpha-1,6-glucosidic linkages from the non-reducing end of its substrate. Unlike EC 3.2.1.10, oligo-1,6-glucosidase, the enzyme inverts the anomeric configuration of the released residue. The enzyme can also act on panose and maltotriose at a lower rate.

Orthologs:
* isomaltose glucohydrolase (K22308)

History:
* EC 3.2.1.205 created 2017

References:
* Tagami T et al. Two Novel Glycoside Hydrolases Responsible for the Catabolism of Cyclobis-(1-->6)-alpha-nigerosyl. J Biol Chem 291:16438-47 (2016) PMID:27302067
